Organism: Bos taurus
Type: enzyme
General function: Involved in receptor activity

## Associated metabolites
Serotonin

Protein: 5-hydroxytryptamine 1D receptor (gene 5htr1d, UniProt Q8MI13, BMDBP02222)